An enzyme

Reaction
coproporphyrinogen III + 2 S-adenosyl-L-methionine = protoporphyrinogen IX + 2 CO2 + 2 L-methionine + 2 5'-deoxyadenosine

Reactions in KEGG
Coproporphyrinogen III + 2 S-Adenosyl-L-methionine <=> Protoporphyrinogen IX + 2 CO2 + 2 L-Methionine + 2 5'-Deoxyadenosine (R06895)

Substrates
coproporphyrinogen III; S-adenosyl-L-methionine

Products
protoporphyrinogen IX; CO2; L-methionine; 5'-deoxyadenosine

Pathways
Porphyrin metabolism (map00860)
Metabolic pathways (map01100)
Biosynthesis of secondary metabolites (map01110)

Name of this enzyme: coproporphyrinogen dehydrogenase
EC 1.3.98.3
Class: Oxidoreductases > Acting on the CH-CH group of donors > With other, known, physiological acceptors
Systematic name: coproporphyrinogen-III:S-adenosyl-L-methionine oxidoreductase (decarboxylating)
Also called: oxygen-independent coproporphyrinogen-III oxidase; HemN; coproporphyrinogen III oxidase

Comment
This enzyme differs from EC 1.3.3.3, coproporphyrinogen oxidase, by using S-adenosyl-L-methionine (AdoMet) instead of oxygen as oxidant. It occurs mainly in bacteria, whereas eukaryotes use the oxygen-dependent oxidase. The reaction starts by using an electron from the reduced form of the enzyme's [4Fe-4S] cluster to split AdoMet into methionine and the radical 5'-deoxyadenosin-5'-yl. This radical initiates attack on the 2-carboxyethyl groups, leading to their conversion into vinyl groups. This conversion, ---(.)CH-CH2-COO- -> ---CH=CH2 + CO2 + e- replaces the electron initially used.

Orthologs
oxygen-independent coproporphyrinogen III oxidase (hemN, hemZ, K02495): E. coli hemN

History
EC 1.3.98.3 created 2004 as EC 1.3.99.22, transferred 2016 to EC 1.3.98.3

References
Layer G et al. Oxygen-independent coproporphyrinogen-III oxidase HemN from Escherichia coli. J Biol Chem 277:34136-42 (2002) PMID:12114526
Layer G et al. Crystal structure of coproporphyrinogen III oxidase reveals cofactor geometry of Radical SAM enzymes. EMBO J 22:6214-24 (2003) PMID:14633981
